Phospholipid metabolism in Polaromonas naphthalenivorans (strain CJ2)

Class: Lipid metabolism

Member: Phosphate acyltransferase, gene plsX (Pnap_3077), UniProt A1VRU8, EC 2.3.1.274
  a fatty acyl-[ACP] + phosphate = an acyl phosphate + holo-[ACP] [RHEA:42292]
  Location: Cytoplasm
  Evidence for the pathway: by sequence model
